Target: PIGL
Organism: Homo sapiens
Identifier: Q9Y2B2
Protein name: N-acetylglucosaminyl-phosphatidylinositol de-N-acetylase

Regulation collected from pathway and interaction resources:
- MYC (Myc proto-oncogene protein) activates PIGL [SPIKE; PMID 17093053]
- AR (Androgen receptor) regulates transcription of PIGL [HTRIdb; PMID 20610535]

Intercellular roles and location: intracellular, transmembrane